Pathway figure: Reconstruction of carbohydrate utilization pathways and associated phenotypes
Paper: Integrative genomic reconstruction reveals heterogeneity in carbohydrate utilization across human gut bifidobacteria. Aleksandr A. Arzamasov, et al. bioRxiv. 2025 May 17;NA(NA). PMC11245093, F2

Caption: (1) A reference set of 263 Bifidobacterium genomes (Supplementary Table 2) and a list of 589 curated functional roles (Supplementary Table 4) were used to populate 25 metabolic subsystems capturing catabolic pathways for 68 glycans. (2) Functional gene annotation was performed using homology-based methods and three genome context techniques: (i) clustering of genes on the chromosome (operons), (ii) co-regulation of genes by a common transcription factor, and (iii) co-occurrence of genes across related genomes. Carbohydrate utilization pathways were reconstructed based on the distribution of functional roles. (3) Each genome was assigned a detailed pathway variant based on the presence of signature genes (Supplementary Table 6). These variants were then converted to predicted binary phenotypes (1 = utilizer, 0 = non-utilizer) to create a Binary Phenotype Matrix (BPM)
